# GABRR3
Organism: Homo sapiens
Identifier: A8MPY1
Protein name: Gamma-aminobutyric acid receptor subunit rho-3

Regulation collected from pathway and interaction resources:
- FOXP3 (Forkhead box protein P3) regulates transcription of GABRR3 [HTRIdb; PMID 20554955]

Intercellular roles and location: cell surface, ion channel, plasma membrane, receptor, transmembrane, transporter